Curated lipid reactions of one Rattus norvegicus enzyme (SwissLipids):

- 1,2-diacyl-sn-glycero-3-phospho-1D-myo-inositol + H2O => H+ + 1,2-diacyl-sn-glycerol + D-myo-inositol 1-phosphate [RHEA:43485]
- H2O + 1,2-diacyl-sn-glycero-3-phospho-1D-myo-inositol-4,5-bisphosphate => 1D-myo-inositol 1,4,5-trisphosphate + 1,2-diacyl-sn-glycerol + H+ [RHEA:33180]

Together, these records describe Plcg1 (1-phosphatidylinositol 4,5-bisphosphate phosphodiesterase gamma-1, P10686), Rattus norvegicus.